Relations of Homo sapiens FOXL1 in Comparative Toxicogenomics Database, through Pathway Commons
Gene-to-gene relations here were derived automatically, often by joining two papers through a shared chemical. They need not mean that one gene acts on the other.

FOXL1 has its expression controlled by TGFB1 [PMID 30165855]; TRIM33.
FOXL1 is affected by 17beta-estradiol [PMID 30165855]; N(alpha)-methyl-L-tryptophan [PMID 31054353]; N-Nitrosopyrrolidine [PMID 32234424]; Resveratrol [PMID 23557933]; all-trans-retinoic acid [PMID 23724009]; amosite asbestos [PMID 29626692]; benzo[a]pyrene [PMID 27901495, 32234424]; butanal [PMID 26079696]; crocidolite asbestos [PMID 29626692]; leflunomide [PMID 28988120]; methylisothiazolinone [PMID 31629900]; niclosamide [PMID 36318118]; sodium arsenite [PMID 34032870].